Budding and maturation of HIV virion

Organism: Homo sapiens
Source: Reactome R-HSA-162588; GO: viral life cycle (GO:0019058)

With the virus components precariously assembled on the inner leaflet of the plasma membrane, the host cell machinery is required for viral budding. The virus takes advantage of the host ESCRT pathway to terminate Gag polymerization and catalyze release. The ESCRT pathway is normally responsible for membrane fission that creates cytoplasm filled vesicular bodies. In this case HIV (and other viruses) take advantage of the ESCRT cellular machinery to facilitate virion budding from the host.
Evidence (PubMed): 22762019

Part of: Late Phase of HIV Life Cycle

Steps, following the curated links (steps without a link are placed after those that make their inputs):

(1) Recruitment Of HIV Virion Budding Machinery
Vps/Vta1 [cytosol] + ESCRT-III [cytosol] + PDCD6IP [cytosol] + NEDD4L [cytosol] + ESCRT-I [endosome membrane] → Virion Budding Complex [plasma membrane]
The human ESCRT pathway comprises more than 30 different proteins, and this complexity is expanded further by associated regulatory and ubiquitylation machinery. Functional studies have identified a minimal core set of human ESCRT proteins, machinery that is essential for HIV-1 budding. ESCRT-1 recruitment follows an unusal path. The PTAP motif in p6 mimics the ESCRT-1 recruitment motif, bypassing the need for ESCRT-0. The TSG101/ ESCRT-I and ALIX both function by recruiting downstream ESCRT-III and VPS4 complexes, which in turn mediate membrane fission and ESCRT factor recycling.
Where:
  Vps/Vta1 = complex of VTA1, VPS4A, VPS4B, CHMP5
  ESCRT-III = complex of CHMP4, CHMP7, CHMP2, CHMP3, CHMP6
  CHMP4 = any of CHMP4A, CHMP4B, CHMP4C
  CHMP2 = any of CHMP2A, CHMP2B
  ESCRT-I = complex of VPS28, VPS37, TSG101, MVB12,UBAP1
  VPS37 = any of VPS37A, VPS37B, VPS37C, VPS37D
  MVB12,UBAP1 = any of MVB12, UBAP1
  MVB12 = any of MVB12A, MVB12B
  Virion Budding Complex = complex of Vps/Vta1, ESCRT-III, PDCD6IP, NEDD4L, ESCRT-I
Evidence (PubMed): 23305486, 22762019, 15473846
Leads to: step 2

(2) HIV Virion Budding
Assembling HIV virion [plasma membrane] → Immature HIV virion [extracellular region]
Activators (+): Virion Budding Complex [plasma membrane]
The events that lead to the viral component assembly and the recruitment of the ESCRT host machinery are well-characterized. The exact steps that release the immature viral particle are not. Membrane fission is an energy intensive process and an active area of study.
Where:
  Assembling HIV virion = complex of VPU (P05919) protein, HIV-1 RNA homodimer, REV (P04618) protein, tRNA-Lysine3, monoubiquitinated N-myristoyl GAG (P04591) protein, VPR, Trimeric gp120:gp41 oligomer, GAG-POL Polyprotein (P04585), PPIA, VIF (P69723) protein, myristoylated nef
  HIV-1 RNA homodimer = complex of 2 HIV-1 RNA template (EMBL:AF033819)
  monoubiquitinated N-myristoyl GAG (P04591) protein = complex of N-myristoyl GAG, ubiquitin
  N-myristoyl GAG: with N-myristoylglycine at 1
  ubiquitin = any of RPS27A(1-76), UBA52(1-76), UBB(1-76), UBB(77-152), UBB(153-228), UBC(1-76), UBC(77-152), UBC(153-228), UBC(229-304), UBC(305-380), UBC(381-456), UBC(457-532), UBC(533-608), UBC(609-684)
  Trimeric gp120:gp41 oligomer = complex of 3 gp41 homotrimer, 3 gp120 homotrimer
  gp41 homotrimer = complex of 3 Transmembrane protein gp41 (P04578) (env)
  gp120 homotrimer = complex of 3 Surface protein gp120 (P04578) (env)
  myristoylated nef: with N-myristoylglycine at 1
  Immature HIV virion = complex of monoubiquitinated N-myristoyl GAG (P04591) protein, Trimeric gp120:gp41 oligomer, VIF (P69723) protein, GAG-POL Polyprotein (P04585), PPIA, VPU (P05919) protein, REV (P04618) protein, tRNA-Lysine3, VPR (P69726) protein, HIV-1 RNA homodimer, myristoylated Nef Protein (UniProt:P04601)
  myristoylated Nef Protein (UniProt:P04601): with N-myristoylglycine at 1
Evidence (PubMed): 19527882, 22762019
Leads to: step 3

(3) Maturation of HIV Virion
Immature HIV virion → Mature HIV virion
Takes place in: extracellular region
Enzyme or catalyst: GAG-POL Polyprotein (P04585), peptidase activity (active unit: PR (Protease) (P04585) protein (gag-pol)) (EC 3.4)
Inhibited by: Protease:Protease inhibitors
The proteolytic events that cleave Gag and Gag-Pro-Pol are well characterized, but the event that triggers the protease is not well characterized. The PRGag, that is assembled in the immature virion weakly dimerizes, once PR is cleaved from the proprotein PR dimerizes and becomes an efficient protease. This assembly step may be part of the switch. Once the protease becomes active in the immature virion MA, CA, SP1, NC, SP2, P6, PR, RT, and IN are produced. This event, the production of these fragments would be the switch from immature to mature.
Where:
  Mature HIV virion = complex of PPIA, VPU (P05919) protein, RT, REV (P04618) protein, p6 protein, NC, VPR (P69726) protein, PR (Protease) (P04585) protein (gag-pol), 2 IN (Integrase) (P04585) protein (gag-pol), Trimeric gp120:gp41 oligomer, VIF (P69723) protein, Multimeric matrix layer, tRNA-Lysine3, Multimeric capsid coat, HIV-1 RNA homodimer, myristoylated Nef Protein (UniProt:P04601)
  RT = complex of p51 (RT) (gag-pol), Reverse transcriptase/ribonuclease H (gag-pol)
  p6 protein = any of p6 (P04585) protein (gag-pol), p6 (P04591) protein (gag)
  NC = any of NC (P04591) protein (gag), NC (P04585) protein (gag-pol)
  Protease:Protease inhibitors = complex of Protease inhibitors, GAG-POL Polyprotein (P04585)
  Protease inhibitors = any of darunavir, His-Leu-lopinavir (9502)
  darunavir = darunavir [Guide to Pharmacology:11243]
Evidence (PubMed): 22762019, 23266279

(4) Protease binds protease inhibitors
Protease inhibitors + GAG-POL Polyprotein (P04585) → Protease:Protease inhibitors
Takes place in: extracellular region
Antiretroviral (ARV) therapy, comprising a backbone of two nucleos(t)ide reverse transcriptase inhibitors (NRTIs) plus another ARV, has helped extend life expectancy in people living with HIV (Orkin et al. 2018).
Lopinavir is an antiretroviral protease inhibitor used in combination with other antiretrovirals in the treatment of HIV-1 infection. Like many other protease inhibitors, lopinavir is a peptidomimetic molecule; it contains a hydroxyethylene scaffold that mimics the peptide linkage typically targeted by the HIV-1 protease enzyme but which itself cannot be cleaved, thus preventing the acivity of the HIV-1 protease (Reddy et al. 2007). Another HIV protease inhibitor, darunavir, prevents HIV replication through binding to the enzyme, stopping the dimerization and the catalytic activity of HIV-1 protease (De Meyer et al. 2005). In particular, it inhibits the cleavage of HIV encoded Gag-Pol proteins in cells that have been infected with the virus, halting the formation of mature virus particles, which spread the infection (Davis et al. 2012).
Lopinavir in combination with other drugs is currently being investigated for patients with COVID-19 (many clinical trials, example registration nos. ChiCTR2000029603, ChiCTR2000029539, NCT04255017, NCT04261270) (Harrison 2020, Cao et al. 2020, Deng et al. 2020, Martinez 2020).
Evidence (PubMed): 32205870, 22508308, 28737291, 17696512, 32152082, 32187464, 32171872, 15917527

Members (29): 9502, CHMP2A, CHMP2B, CHMP3, CHMP4A, CHMP4B, CHMP4C, CHMP5, CHMP6, CHMP7, MVB12A, MVB12B, NEDD4L, PDCD6IP, PPIA, RPS27A, TSG101, UBA52, UBAP1, UBB, UBC, VPS28, VPS37A, VPS37B, VPS37C, VPS37D, VPS4A, VPS4B, VTA1
HIV-1 M:B_HXB2R genes: env, gag, gag-pol, nef, rev, vif, vpr, vpu
Human immunodeficiency virus 1 genes: EMBL:AF033819